MNXR121047: reaction in the MetaNetX namespace

Reaction: indoxyl + an oxidized flavin + H2O = a reduced flavin + indole + O2
Not balanced or not checked.
Compounds:
- indoxyl (MNXM1368771; chebi:17840), C8H7NO, charge 0, SMILES OC1=CNC2=CC=CC=C12
- an oxidized flavin (MNXM729100; chebi:60531), C12H8N4O2*, charge -1, SMILES [*]N1C2=CC(C)=C(C)C=C2N=C2C(=O)[N-]C(=O)N=C21
- H2O (WATER; mnx:WATER), H2O, charge 0, SMILES [H]O[H]
- a reduced flavin (MNXM728238; chebi:62787), C12H11N4O2*, charge 0, SMILES [*]N1C2=CC(C)=C(C)C=C2NC2=C1NC(=O)NC2=O
- indole (MNXM735090; chebi:16881), C8H7N, charge 0, SMILES C1=CC2=C(C=C1)NC=C2
- O2 (MNXM735438; chebi:15379), O2, charge 0, SMILES O=O
EC numbers: 1.14.14

The same reaction in each source database:
- MetaCyc RXN-17628: indole + dioxygen + a reduced [NADPH-hemoprotein reductase] => indoxyl + H2O + an oxidized [NADPH-hemoprotein reductase]
